Organism: Bacillus cereus (strain ZK / E33L)

Sub-pathway: sn-glycerol 3-phosphate from glycerol
Step 1 of 1: Glycerol kinase, gene glpK (BCE33L0938), UniProt Q63EX2, EC 2.7.1.30
  glycerol + ATP = sn-glycerol 3-phosphate + ADP + H(+) [RHEA:21644]
  Regulation: Activated by phosphorylation and inhibited by fructose 1,6-bisphosphate (FBP).
  Evidence for the pathway: by sequence model

Pathway: glycerol degradation via glycerol kinase pathway (polyol metabolism) in Bacillus cereus (strain ZK / E33L).
